Organism: Homo sapiens
Location: Lipid-anchor; Isoform 6:Cell membrane
General function: Involved in calcium ion binding
Specific function: Regulatory subunit of Kv4/D (Shal)-type voltage-gated rapidly inactivating A-type potassium channels. Probably modulates channels density, inactivation kinetics and rate of recovery from inactivation in a calcium-dependent and isoform-specific manner. In vitro, modulates KCND2/Kv4.2 and KCND3/Kv4.3 currents. Involved in KCND2 and KCND3 trafficking to the cell surface
Domains: efhand (PF00036)

Pathways
3-Methylthiofentanyl Action Pathway (SMP00679); Acebutolol Action Pathway (SMP00296); Alfentanil Action Pathway (SMP00413); Alprenolol Action Pathway (SMP00297); Alvimopan Action Pathway (SMP00685); Amiodarone Action Pathway (SMP00665); Amlodipine Action Pathway (SMP00376); Anileridine Action Pathway (SMP00674); Arbutamine Action Pathway (SMP00664); Atenolol Action Pathway (SMP00298); Benzocaine Action Pathway (SMP00392); Betaxolol Action Pathway (SMP00299); Bevantolol Action Pathway (SMP00668); Bisoprolol Action Pathway (SMP00300); Bopindolol Action Pathway (SMP00657); Bupivacaine Action Pathway (SMP00393); Bupranolol Action Pathway (SMP00670); Buprenorphine Action Pathway (SMP00684); Carfentanil Action Pathway (SMP00414); Carteolol Action Pathway (SMP00658); Carvedilol Action Pathway (SMP00367); Chloroprocaine Action Pathway (SMP00394); Citalopram Action Pathway (SMP00424); Cocaine Action Pathway (SMP00395); Codeine Action Pathway (SMP00405); Desipramine Action Pathway (SMP00423); Dezocine Action Pathway (SMP00676); Dibucaine Action Pathway (SMP00396); Dihydromorphine Action Pathway (SMP00689); Diltiazem Action Pathway (SMP00359); Dimethylthiambutene Action Pathway (SMP00680); Diphenoxylate Action Pathway (SMP00675); Disopyramide Action Pathway (SMP00325); Dobutamine Action Pathway (SMP00662); Epinephrine Action Pathway (SMP00661); Escitalopram Action Pathway (SMP00425); Esmolol Action Pathway (SMP00301); Ethylmorphine Action Pathway (SMP00681); Felodipine Action Pathway (SMP00377); Fentanyl Action Pathway (SMP00415); Flecainide Action Pathway (SMP00331); Fluoxetine Action Pathway (SMP00426); Fosphenytoin (Antiarrhythmic) Action Pathway (SMP00326); Heroin Action Pathway (SMP00407); Hydrocodone Action Pathway (SMP00411); Hydromorphone Action Pathway (SMP00410); Ibutilide Action Pathway (SMP00332); Imipramine Action Pathway (SMP00422); Isoprenaline Action Pathway (SMP00663); Isradipine Action Pathway (SMP00378); Ketobemidone  Action Pathway (SMP00690); Labetalol Action Pathway (SMP00368); Levallorphan Action Pathway (SMP00683); Levobunolol Action Pathway (SMP00666); Levobupivacaine Action Pathway (SMP00397); Levomethadyl Acetate Action Action Pathway (SMP00677); Levorphanol Action Pathway (SMP00673); Lidocaine (Antiarrhythmic) Action Pathway (SMP00328); Lidocaine (Local Anaesthetic) Action Pathway (SMP00398); Mepivacaine Action Pathway (SMP00399); Methadone Action Pathway (SMP00408); Methadyl Acetate Action Pathway (SMP00678); Metipranolol Action Pathway (SMP00667); Metoprolol Action Pathway (SMP00302); Mexiletine Action Pathway (SMP00329); Morphine Action Pathway (SMP00406); Muscle/Heart Contraction (SMP00588); Nadolol Action Pathway (SMP00303); Nalbuphine Action Pathway (SMP00691); Naloxone Action Pathway (SMP00688); Naltrexone Action Pathway (SMP00687); Nebivolol Action Pathway (SMP00366); Nicotine Action Pathway (SMP00431); Nifedipine Action Pathway (SMP00379); Nimodipine Action Pathway (SMP00380); Nisoldipine Action Pathway (SMP00381); Nitrendipine Action Pathway (SMP00382); Oxprenolol Action Pathway (SMP00304); Oxybuprocaine Action Pathway (SMP00400); Oxycodone Action Pathway (SMP00409); Oxymorphone Action Pathway (SMP00412); Penbutolol Action Pathway (SMP00305); Pentazocine Action Pathway (SMP00686); Phenytoin (Antiarrhythmic) Action Pathway (SMP00327); Pindolol Action Pathway (SMP00306); Practolol Action Pathway (SMP00669); Prilocaine Action Pathway (SMP00401); Procainamide (Antiarrhythmic) Action Pathway (SMP00324); Procaine Action Pathway (SMP00402); Proparacaine Action Pathway (SMP00403); Propoxyphene Action Pathway (SMP00672); Propranolol Action Pathway (SMP00307); Quinidine Action Pathway (SMP00323); Remifentanil Action Pathway (SMP00416); Ropivacaine Action Pathway (SMP00404); Sotalol Action Pathway (SMP00660); Sufentanil Action Pathway (SMP00417); Timolol Action Pathway (SMP00659); Tocainide Action Pathway (SMP00330); Tramadol Action Action Pathway (SMP00671); Verapamil Action Pathway (SMP00375)

Associated metabolites
Calcium; Potassium

Gene Ontology
Function: cation binding; calcium ion binding; binding; metal ion binding; ion binding

References
PMID 14702039, PMID 15489334, PMID 11230166, PMID 15164054, PMID 18220336, PMID 10676964, PMID 12829703, PMID 15358149, PMID 11263977, PMID 11684073, PMID 11287421, PMID 12297301, PMID 14623880, PMID 15356203, PMID 14980201

Protein: Kv channel-interacting protein 2 (gene KCNIP2, UniProt Q9NS61, HMDBP07751, locus 10q24); also called A-type potassium channel modulatory protein 2, Cardiac voltage-gated potassium channel modulatory subunit, KChIP2, Potassium channel-interacting protein 2